MGAM
Type: protein
Organism: Homo sapiens
Identifier: O43451
Protein name: Maltase-glucoamylase

Curated causal relations that act on it:
- ZNF804A (Zinc finger protein 804A) represses the expression of MGAM by transcriptional regulation.
  Evidence (PMID 23434502; Homo sapiens, HEK-293 cell): ZNF804A has been implicated in susceptibility to schizophrenia by several genome-wide association studies (GWAS), follow-up association studies and meta-analyses. ZNF804A was identified as a schizophrenia-associated gene by GWAS and was predicted to play a role in DNA binding and transcription To identify the genes that are affected by ZNF804A, we manipulated the expression of the ZNF804A protein in HEK293 human embryonic kidney cell lines and performed a cDNA microarray analysis followed by qPCR. We found that ZNF804A-overexpression up-regulated four genes (ANKRD1, INHBE, PIK3AP1, and DDIT3) and down-regulated three genes (CLIC2, MGAM, and BIRC3).